Curated chemical-gene interactions, Comparative Toxicogenomics Database
Organism: Suidae

Effects on cell and tissue processes:
- the compound inhibits the reaction [Salicylic Acid results in increased positive regulation of urine volume], in Kidney (PMID 3204526)
- the compound inhibits the reaction [Salicylic Acid results in increased renal sodium excretion], in Kidney (PMID 3204526)

Compound: Meclofenamic Acid (MeSH D008469)
